Pathway figure: SO2 exerts its antifibrotic effects by modulating key intracellular signaling cascades
Paper: Elucidating the Molecular Pathways and Therapeutic Interventions of Gaseous Mediators in the Context of Fibrosis. Aohan Li, et al. Antioxidants (Basel). 2024 May;13(5). PMC11117599, F5
Candidate Homo sapiens genes, from OCR of the figure and alias matching: MST1, CTNNB1, TIMP1

Caption: SO2 exerts its antifibrotic effects by modulating key intracellular signaling cascades. SO2 can effectively inhibit the progression of fibrotic processes by suppressing critical signaling pathways, including Wnt/β-catenin and Hippo–MST
